Role of Notch signaling in the mammalian heart
Role of Notch signaling in the mammalian heart. X.L. Zhou, et al. Braz J Med Biol Res. 2014 Jan;47(1):1-10. PMC3932967, Figure 1

. Schematic representation of Notch signaling. A, Notch receptor is composed of extracellular and intracellular domains. The extracellular domain consists of EGFR and LNR. The intracellular domain contains RAM23, DTS, ANK, NLS, PPD, TAD, PEST, and S4. The red arrows indicate cleavage sites: S1 (Furin), S2 (TACE), and S3/S4 (γ-secretase). B, Notch ligands have DSL and EGFR domains. C, Notch signaling transduction pathway ligand-receptor interaction leads to two successive cleavages at S2 by TACE and S3/4 by γ-secretase to release NICD. NICD translocates to the nucleus and forms a transcriptional activation complex after binding to MAML-1 and CSL. Prototypic target genes include Hes and the HRT family members. EGFR: epidermal growth-like repeats; LNR: LIN12/Notch repeats; RAM: RBP-Jκ associated molecule; DTS: downregulation targeting sequence; ANK: ankyrin/cdc10 repeats; NLS: nuclear localization signals; PPD: potential phosphorylated domain; TAD: transcriptional activation domain; PEST: sequence rich in proline, glutamic acid, serine, and threonine; S4: WSSSSP; TACE: TNF-α converting enzyme; DSL: Delta, Serrate, Lag2; NICD: Notch intracellular domain; MAML-1: Mastermind-like 1; CSL: C promoter-binding factor in humans, Suppressor of hairless in Drosophila, LAG in Caenorhabditis elegans, also called RBP-Jκ in mice; Hes: Hairy and enhancer of split; HRT: Hairy-related transcription; CoR: co-repressor; HDAC: histone deacetylase.

Candidate Drosophila melanogaster genes, from OCR of the figure and alias matching: Egfr, lnr, Ank, dsl, Tace, Cor
